LTBP1: innate immunity interactions
Curated in InnateDB. Organism: Homo sapiens.

- LTBP1 interacts with CEBPD (physical association; LTBP1 dna). chromatin immunoprecipitation array, keratinocyte, breast, PMID 21072181
- ZFP41 interacts with LTBP1 (physical association). anti tag coimmunoprecipitation, epithelial cell, embryonic kidney cell line, PMID 26186194